dnah10 (ZFIN:ZDB-GENE-060531-163)
Organism: Danio rerio
Type: Gene Ontology causal activity model

Annotated activities:
- dnah10 acts causally upstream of or within determination of left/right symmetry [mutant phenotype: PMID 29843777]